Paper: PMC9611927
Pathway figure: Fire Retardancy and Dielectric Strength of Cyclotriphosphazene Compounds with Schiff Base and Ester Linking Units Attached to the Electron-Withdrawing Side Arm
